MNXR135228: ATP:1-Phosphatidyl-1D-myo-inositol 4-phosphotransferase

Reaction: ATP (MNXM3) + 1-Phosphatidyl-myo-inositol (MNXM730340) = ADP (MNXM40333) + phosphatidylinositol 4-phosphate (MNXM95573)
Not balanced or not checked.
Compounds:
- ATP (MNXM3; chebi:30616), C10H12N5O13P3, charge -4, SMILES NC1=NC=NC2=C1N=CN2[C@@H]1O[C@H](COP(=O)([O-])OP(=O)([O-])OP(=O)([O-])[O-])[C@@H](O)[C@H]1O
- 1-Phosphatidyl-myo-inositol (MNXM730340; seedM:cpd11822)
- ADP (MNXM40333; chebi:456216), C10H12N5O10P2, charge -3, SMILES NC1=NC=NC2=C1N=CN2[C@@H]1O[C@H](COP(=O)([O-])OP(=O)([O-])[O-])[C@@H](O)[C@H]1O
- phosphatidylinositol 4-phosphate (MNXM95573; chebi:37530)
EC numbers: 2.7.1.67 (1-phosphatidylinositol 4-kinase)

The same reaction in each source database:
- ModelSEED rxn06365 (ATP:1-Phosphatidyl-1D-myo-inositol 4-phosphotransferase; Phosphatidylinositol 4-kinase LSB6; R03361): ATP + 1-Phosphatidyl-myo-inositol = ADP + H+ + Phosphatidylinositol 4-phosphate
